Organism: Homo sapiens
Type: enzyme
EC: 3.1.4.35
Location: Cell membrane; Lipid-anchor; Cytoplasmic side (Potential)
General function: Involved in catalytic activity
Domains: PDEase_I (PF00233), GAF (PF01590)

Reactions:
Guanosine 3',5'-cyclic phosphate + Water = Guanosine monophosphate (experimental data)
Cyclic GMP + Water = Guanosine monophosphate (experimental data; R01234)

Associated metabolites:
Cyclic GMP; Guanosine monophosphate; Water

Pathways:
Purine metabolism (map00230)

Gene Ontology:
Biological process: metabolic process; visual perception; phototransduction, visible light; retinal cone cell development
Cellular component: plasma membrane
Function: hydrolase activity, acting on ester bonds; catalytic activity; hydrolase activity; phosphoric ester hydrolase activity; phosphoric diester hydrolase activity; cyclic-nucleotide phosphodiesterase activity; 3',5'-cyclic-nucleotide phosphodiesterase activity
Molecular function: metal ion binding; 3',5'-cyclic-GMP phosphodiesterase activity; cGMP binding
Process: biological regulation; regulation of biological process; regulation of cellular process; signal transduction

References:
PMID 15164054, PMID 8543163, PMID 7490077, PMID 8641425, PMID 10393054, PMID 19615668

Protein: Cone cGMP-specific 3',5'-cyclic phosphodiesterase subunit alpha' (gene PDE6C, UniProt P51160, HMDBP00582, locus 10q24); also called cGMP phosphodiesterase 6C